Organism: Homo sapiens

Regulation collected from pathway and interaction resources:
- LCK (Tyrosine-protein kinase Lck) activates [this gene product] [HPRD, HPRD-phos, PhosphoPoint, PhosphoSite, SIGNOR, iPTMnet, phosphoELM; PMID 17016520, 9038134, 15951569, 10671492, 10980198, 16890200]
- [this gene product] ([this gene product]) acts on [this gene product] [DEPOD, HINT; PMID 16890200, 8576112, 17353931, 33914534]
- FYN (Tyrosine-protein kinase Fyn) activates [this gene product] [HPRD, HPRD-phos, PhosphoPoint, PhosphoSite, SIGNOR, iPTMnet, phosphoELM; PMID 17016520, 9038134, 15951569]
- EPHB1 (Ephrin type-B receptor 1) activates [this gene product] [HPRD, PhosphoPoint, SignaLink3; PMID 9499402, 23331499]
- ZAP70 (Tyrosine-protein kinase ZAP-70) acts on [this gene product] [HPRD, PhosphoPoint, SPIKE; PMID 11976341, 16189514]
- EPHA2 (Ephrin type-A receptor 2) acts on [this gene product] [HPRD, PhosphoPoint, Wang; PMID 12167657]
- EPHB2 (Ephrin type-B receptor 2) acts on [this gene product] [HPRD, PhosphoPoint; PMID 9499402]
- INSR (Insulin receptor) acts on [this gene product] [HPRD, PhosphoPoint; PMID 1304913]
- KDR (Vascular endothelial growth factor receptor 2) acts on [this gene product] [HPRD, PhosphoPoint; PMID 10608891]
- MYC (Myc proto-oncogene protein) activates [this gene product] [SPIKE; PMID 17093053]
- AR (Androgen receptor) regulates transcription of [this gene product] [HTRIdb; PMID 20610535]
- hsa-let-7a targets the mRNA of [this gene product] [miRecords; PMID 19939273]
- Phosphorylation at Tyr132 by FYN [HPRD, KEA, PhosphoSite, SIGNOR, phosphoELM; PMID 17016520, 9038134, 15951569]; LCK [HPRD, KEA, PhosphoSite, SIGNOR, phosphoELM; PMID 17016520, 9038134, 15951569]
- Phosphorylation at Tyr133 by FYN [HPRD, KEA, PhosphoSite, SIGNOR; PMID 9038134]; LCK [HPRD, KEA, PhosphoSite, SIGNOR; PMID 9038134]
- Binding partners, no direction known: FNBP1L [HPRD, SPIKE; PMID 16169070]; MRPL20 [HPRD, SPIKE; PMID 16169070]; SFMBT1 [HPRD, SPIKE; PMID 16189514]

Intercellular roles and location: intracellular
NetPath pathways: Epidermal growth factor receptor (EGFR); T Cell Receptor (TCR)
SignaLink pathways: Receptor tyrosine kinase

Target: ACP1
Identifier: P24666
Protein name: Low molecular weight phosphotyrosine protein phosphatase